Atg_stress_v10 (GINsim logical model, repository saran-pankaew/autophagy) (part 2 of 2)

- Cytochrome C: symbol Cyt_C; levels 0-1. MOMP [1,max] ; positive "Apoptosis Regulation at the Mitochondrial Outer Membrane" PMID : 24453042
- Caspase 9/APAF1 complexe: symbol Caspase9_APAF1_C; levels 0-1. Cyt_C [1,max] ; positive "Caspases: a molecular switch node in the crosstalk between autophagy and apoptosis." PMID : 25285039
- Caspase3/6/7 complexe: symbol Caspase_3_6_7_C; levels 0-1. Caspase9_APAF1_C [1,max] ; positive "Caspases: a molecular switch node in the crosstalk between autophagy and apoptosis." PMID : 25285039
- BIM: symbol BCL2L11; levels 0-1. BCL2L11  JNK [1,max] ; negative Fact : Phopshorilation by JNK prevent the interaction of BIM with BCN1 "Self-consumption: the interplay of autophagy and apoptosis" PMID : 24401948  NFkappaB [1,max] ; negative Fact : downregulation of transcription by NFkappaB "Regulation of autophagy by stress-responsive transcription factors" PMID : 23726895  "The impact of the endoplasmic reticulum protein-folding environment on cancer development" PMID: 25145482 "Mechanisms of ER Stress-Mediated Mitochondrial Membrane Permeabilization" PMID: 20169117
- JNK: symbol MAPK8; levels 0-1. PKD [1,max] ; positive Fact : PKD phosphorilate JNK, activating its pathways. Organism : HEK293 Confidence : 8/10 "DAP kinase regulates JNK signaling by binding and activating protein kinase D under oxidative stress" PMID : 17703233  SQSTM1 [1,max] ; negative Fact : SQSTM1 interact and inhibit MAPK8 (JNK) through its PB1 domain "p62: a versatile multitasker takes on cancer" PMID : 22424619  JIP [1,max] ; positive Kinesin-1 [1,max] ; positive Fact : JIP and Kinesin-1 are activated when Tubulin is hyperacetilated during starvation, allowing them to activated JNK, notably its activity of direupti
- 14-3-3: symbol YWHAB; levels 0-1
- PINK1: levels 0-1. PINK1   MOMP [1,max] ; positive Fact : Dissipation of the ΔΨm caused by MOMP leads to the accumulation of PINK1 (wich is not degraded anymore) on the mytochondry membrane. "Self-consumption: the interplay of autophagy and apoptosis" PMID : 24401948
- PARKIN: symbol PARK2; levels 0-1. PARK2   PINK1 [1,max] ; positive Fact : PARKIN is recruited and phosphorilated by PINK1 "Self-consumption: the interplay of autophagy and apoptosis" PMID : 24401948
- Caspase 8: symbol CASP8; levels 0-1. CASP8   TNF_R_or_DR [1,max] ; positive FLIP [1,max] ; negative Fact : CASP8 is activated be TNF receptors or Death receptors. This activation is competitively inhibited by FLIP activation. "Self-consumption: the interplay of autophagy and apoptosis" PMID : 24401948 "Caspases: a molecular switch node in the crosstalk between autophagy and apoptosis." PMID : 25285039
- DAPK: symbol DAPK1; levels 0-1. DAPK1  ERK [1,max] ; positive Fact : Phosphorilation of DAPK at Ser 735 by ERK increase its catalitic activity. "The Beclin 1 network regulates autophagy and apoptosis" PMID : 21311563  TP53_nuc [1,max] ; positive Fact : Transcription activation of DAPK1 by TP53 "Regulation of autophagy by stress-responsive transcription factors" PMID : 23726895  Ca_cyto [1,max] ; positive Fact : cytosolic calcium can activate DAPK1 "Calcium homeostasis and ER stress in control of autophagy in cancer cells" PMID: 25821797
- ERK_cytosolique: symbol MAP3K; levels 0-1. MAP3K  MAP2K1 [1,max] ; positive Fact : Post-translationnal activation "A Non-canonical MEK_ERK Signaling Pathway Regulates Autophagy via Regulating Beclin 1" PMID : 19520853
- PKD: symbol PRKD1; levels 0-1. PRKD1    DAPK [1,max] ; positive Fact : DAPK phosphorilate PKD, wich increase its kinase activity toward JNK Organism : HEK293 Confidence : 8/10 "DAP kinase regulates JNK signaling by binding and activating protein kinase D under oxidative stress" PMID : 17703233
- MEK: symbol MAP2K1; levels 0-1. PRKA [1,max] ; positive Fact : MAP2K1 (MEK) is a downstream target of PRKA under starvation condition "A Non-canonical MEK_ERK Signaling Pathway Regulates Autophagy via Regulating Beclin 1" PMID : 19520853  RAF [1,max] ; positive Fact : This is a canonical pathway of MAP2K activation. "RAS Interaction with PI3K: More Than Just Another Effector Pathway" PMID : 21779497
- Lysosome production: symbol Lysosome_prod; levels 0-1. TFEB [1,max] ; positive Fact : TFEB activate the transcription of various genes implicated in the production of lysosomes "A Non-canonical MEK_ERK Signaling Pathway Regulates Autophagy via Regulating Beclin 1" PMID : 19520853
- BCL2: levels 0-1. Keap1 [1,max] ; negative Fact : Keap1 et Bcl-2 coprécipite (vice versa). Interaction avec le domaine BH2 de Bcl-2. Cela entraine l'ubiquitination et la degradation de Bcl-2. Correlation inverse entre l'expression proteique de Keap1 et Bcl-2. Anti-oxidant TBHQ disrupt this interaction. Personnal comment : Strong methodology Confidence : 9/10 "INrf2 (Keap1) targets Bcl-2 degradation and controls cellular apoptosis" PMID : 20865015   MAPK8 [1,max] ; negative Fact : MAPK8 (JNK) both prevent the interaction of BCL2 with BECN1 and prevent its antiapoptotic action "Self-consumption: the interplay of
- H2O2: levels 0-1. "The IP3 receptor–mitochondria connection in apoptosis and autophagy" PMID: 21146562
- MTOR_C2: levels 0-1. TSC2 [1,max] ; positive "The PTEN–PI3K pathway of feedbacks and cross-talks" PMID : 18794886
- BID: levels 0-1. CASP8 [1,max] ; positive Fact : BID is cleaved by caspase 8, and its cleaved form can activate MOMP through BAX and BAK. "Fractional killing arises from cell‐to‐cell variability in overcoming a caspase activity threshold" PMID: 25953765
- FLIP: levels 0-1. [CORRECTED 2026-09: FLIP now downstream of NFkappaB, not TNF_R_or_DR directly - FLIP/CFLAR is an NF-kB target gene induced after receptor engagement (Micheau & Tschopp 2003; Kreuz 2001), not simultaneous with it.]   "Caspases: a molecular switch node in the crosstalk between autophagy and apoptosis." PMID : 25285039
- RAS: levels 0-1. SOS [1,max] ; positive Fact : RAS is activated by SOS, following RTKs activation. "RAS Interaction with PI3K: More Than Just Another Effector Pathway" PMID : 21779497
- RAF: levels 0-1. RAS [1,max] ; positive Fact : Activated RAS activates RAF "RAS Interaction with PI3K: More Than Just Another Effector Pathway" PMID : 21779497
- SOS: levels 0-1. GRB2 [1,max] ; positive Fact : when GRB2 is bound to RTK, it activates SOS. "RAS Interaction with PI3K: More Than Just Another Effector Pathway" PMID : 21779497
- GRB2: levels 0-1. RTK [1,max] ; positive Fact : Ligand bound RTK bind GRB2 "RAS Interaction with PI3K: More Than Just Another Effector Pathway" PMID : 21779497
- GAB: levels 0-1. GRB2 [1,max] ; positive Fact : When GRB2 is bound to RTK, it can bind GAB. "RAS Interaction with PI3K: More Than Just Another Effector Pathway" PMID : 21779497
- EGFR: levels 0-1. Growth_factor [1,max] ; positive Fact: Receptor Tyrosine Kinases are activated by binding of growth factors "RAS Interaction with PI3K: More Than Just Another Effector Pathway" PMID : 21779497
- Insuline: levels 0-1; fixed
- JIP: levels 0-1. Tubulin [1,max] ; positive Fact : Tubulin hyperacitaltion is required for the activity of JIP toward JNK "Starvation-induced Hyperacetylation of Tubulin Is Required for the Stimulation of Autophagy by Nutrient Deprivation" PMID: 20484055
- Kinesin_1: levels 0-1. Tubulin [1,max] ; positive Fact : Tubulin acetilation is required for kinesin-1 to bind MAPK8 and activate it. "Starvation-induced Hyperacetylation of Tubulin Is Required for the Stimulation of Autophagy by Nutrient Deprivation" PMID: 20484055
- Tubulin: levels 0-1. AA_Starvation [1,max] ; positive Fact : During starvation, Tubulin is hyperacetylated, changing its conformation and modulating its protein environement. "Starvation-induced Hyperacetylation of Tubulin Is Required for the Stimulation of Autophagy by Nutrient Deprivation" PMID: 20484055
- WIPI-1: symbol WIPI_1; levels 0-1. PI3P [1,max] ; positive Fact : WIPI-1 bind to PI3P produced by PIK3C3 and participate in autophagosome formation. "Calcium-permeable ion channels in control of autophagy and cancer." PMID: 24106480
- SP1: levels 0-1. mRNA_SP1 [1,max] ; positive "Sp1 is involved in H2O2-induced PUMA gene expression and apoptosis in colorectal cancer cells" PMID: 18811981 "Sp1 and p73 activate PUMA following serum starvation" PMID: 18579560
- mRNA_BBC3: levels 0-1. SP1 [1,max] ; positive Fact : SP1 and BBC3 seems to mediate apoptosis when ROS levels are high. SP1 is a transcription factor of BBC3. MRNA_BBC3 increase when H2O2 level is high, and silencing of SP1 suppress this effect. "Sp1 is involved in H2O2-induced PUMA gene expression and apoptosis in colorectal cancer cells" PMID: 18811981 "Sp1 and p73 activate PUMA following serum starvation" PMID: 18579560
- ER_stress: levels 0-1. Glucose_starv [1,max] ; positive O_stress [1,max] ; positive  AA_Starvation [1,max] ; positive Fact : During AA starv, UPR is triggered "ATF4-dependent transcription mediates signaling of amino acid limitation." PMID: 19800252
- Glucose_starvation: symbol Glucose_starv; levels 0-1; fixed
- Ca_cyto: levels 0-1. ER_stress [1,max] ; positive Fact : During ER_stress, Calcium is released in the cytosole, wich activate CAMKKB and DAPK1 "Calcium homeostasis and ER stress in control of autophagy in cancer cells" PMID: 25821797
- CAMKKB: levels 0-1. Ca_cyto [1,max] ; positive Fact : cytosolic Calcium can activate CAMMKB, wich activates PRKA "Calcium homeostasis and ER stress in control of autophagy in cancer cells" PMID: 25821797
- IRE1: levels 0-1. ER_stress [1,max] ; positive Fact : IRE1 is activated by ER_stress "Calcium homeostasis and ER stress in control of autophagy in cancer cells" PMID: 25821797
- IP3R: levels 0-1. ER_stress [1,max] ; positive Fact : During ER-stre, IP3R is placed in front of VDAC mitochondrial channels, hence they transfer Calcium to the mitochondria. They also release some calcium in the cytoplasm. "The IP3 receptor–mitochondria connection in apoptosis and autophagy" PMID: 21146562
- IP3R in phase with VDAC: symbol IP3R_VDAC; levels 0-1. IP3R [1,max] ; positive Fact : when the VDAC and IP3R at in front of each other and IP3R is activated, Ca is transfered to the mitochondria "The IP3 receptor–mitochondria connection in apoptosis and autophagy" PMID: 21146562
- Mitochondrial_overcharge: symbol Mito_overcharge; levels 0-1. IP3R_VDAC [1,max] ; positive Fact : Transfer of Ca in the mitochondria through IP3R and VDAC overactivate mitochondria, thus gradually damaging it and producing ROS. "The IP3 receptor–mitochondria connection in apoptosis and autophagy" PMID: 21146562
- mRNA_CHOP: levels 0-1. ATF4 [1,max] ; positive Fact : CHOP transcription is increased during ER stress, because of ATF4 transcription factor. "The impact of the endoplasmic reticulum protein-folding environment on cancer development" PMID: 25145482 "Mechanisms of ER Stress-Mediated Mitochondrial Membrane Permeabilization" PMID: 20169117
- CHOP: levels 0-1. mRNA_CHOP [1,max] ; positive Fact : when chop is activated, it can induce the transcription of BCL2L11 "Mechanisms of ER Stress-Mediated Mitochondrial Membrane Permeabilization" PMID: 20169117 "The impact of the endoplasmic reticulum protein-folding environment on cancer development" PMID: 25145482
- mRNA_BCL2: levels 0-1
- mRNA_BCL2L11: levels 0-1. "Mechanisms of ER Stress-Mediated Mitochondrial Membrane Permeabilization" PMID: 20169117 "The impact of the endoplasmic reticulum protein-folding environment on cancer development" PMID: 25145482
- CHOP_sustained: levels 0-1. CHOP [1,max] ; positive Fact: during prolonged ER stress, it seems that the sustained activity of CHOP allow BCL2L11 to escpae from its inhibition (notably MAPK8) "Mechanisms of ER Stress-Mediated Mitochondrial Membrane Permeabilization" PMID: 20169117 "The impact of the endoplasmic reticulum protein-folding environment on cancer development" PMID: 25145482
- ROMO1: levels 0-1
- mRNA_ROMO1: levels 0-1
- mRNA_ATF4: levels 0-1. EIF2AK3 [1,max] ; positive Fact : During UPR, ATF4 expression is induced by PERK (and also by GCN2). "ATF4-dependent transcription mediates signaling of amino acid limitation." PMID: 19800252
- ATF4: levels 0-1
- mRNA_SP1: levels 0-1. H2O2 [1,max] ; positive Fact : SP1 mRNA level increase when H202 levels are high. "Sp1 is involved in H2O2-induced PUMA gene expression and apoptosis in colorectal cancer cells" PMID: 18811981 "Sp1 and p73 activate PUMA following serum starvation" PMID: 18579560
- SP1_sustained: levels 0-1
- DNA_damage: levels 0-1; fixed
- CDKN2A: levels 0-1
- p21_sustained: levels 0-1
- Senescence: levels 0-1
- Autophagy: levels 0-1
- SQSTM1: levels 0-1
- Autophagy_sustained: levels 0-1

Logical rules
- Apoptosis: level 1 if Caspase_3_6_7_C; otherwise 0
   inputs: Caspase3/6/7 complexe (activates)
- Proliferation: level 1 if EIF4E and Cell_cycle; otherwise 0
   inputs: Cell_cycle (activates), eIF4E (activates)
- Nrf2: level 1 if not KEAP1 and not GSK3A and EIF2AK3; otherwise 0
   inputs: Keap1 (inhibits), PERK (activates), GSK-3 (inhibits)
- Keap1: otherwise 0
   inputs: p21_CDKN1A_waf1 (inhibits), O_stress (inhibits), H2O2 (inhibits)
- GSK-3: level 1 if not AKT1 and not RPS6KB1; otherwise 0
   inputs: S6K (inhibits), Akt (inhibits)
- Nqo1: otherwise 0
   inputs: Nrf2 (activates)
- LKB1: level 1 if ATM; otherwise 0
   inputs: ATM (activates)
- p38_alpha: level 1 if STK11; otherwise 0
   inputs: LKB1 (activates)
- ATM: level 1 if O_stress; level 1 if O_stress or DNA_damage; otherwise 0
   inputs: DNA_damage (activates), O_stress (activates)
- Ulk_Complexe: level 1 if ATG13 and ULK1 and RB1CC1 and TRAF6; otherwise 0
   inputs: FIP200 (activates), Atg13 (activates), Ulk1 (activates), TRAF6 (activates)
- p21_CDKN1A_waf1: level 1 if TP53_nuc; otherwise 0
   inputs: p53_nuclear (activates)
- p53_nuclear: level 1 if NQO1 and not MDM2 and not FOXO; otherwise 0
   inputs: Mdm2 (inhibits), FOXO (inhibits), Nqo1 (activates)
- FOXO: level 1 if not AKT1 and O_stress and not MAPK8; otherwise 0
   inputs: JNK (inhibits), O_stress (activates), Akt (inhibits)
- mTor_C1: level 1 if RPTOR and RHEB and not FKBP8; otherwise 0
   inputs: Raptor (activates), FKBP38 (inhibits), Rheb (activates)
- Atg13: level 1 if not MTOR; otherwise 0
   inputs: mTor_C1 (inhibits)
- FIP200: level 1 if not TP53_cyto; otherwise 0
   inputs: p53_cyto (inhibits)
- p53_cyto: level 1 if NQO1 and not MDM2 and FOXO and not AA_Starvation; otherwise 0
   inputs: AA_Starvation (inhibits), Mdm2 (inhibits), FOXO (activates), Nqo1 (activates)
- Ulk1: level 1 if PRKA and not MTOR; otherwise 0
   inputs: AMPK (activates), mTor_C1 (inhibits)
- AMPK: level 1 if (STK11 or CAMKKB or AA_Starvation or not Growth_factor) and not ULK1; otherwise 0
   inputs: AA_Starvation (activates), Ulk1 (inhibits), Growth_factor (inhibits), CAMKKB (activates), LKB1 (activates)
- PERK: level 1 if ER_stress; otherwise 0
   inputs: ER_stress (activates)
- Raptor: level 1 if not PRKA and RRAGA; otherwise 0
   inputs: RagA_and_B (activates), AMPK (inhibits)
- TSC2_C: level 1 if PRKA and not AKT1; otherwise 0
   inputs: AMPK (activates), Akt (inhibits)
- AMBRA1: level 1 if ULK1 and not MTOR and not Caspase_3_6_7_C; otherwise 0
   inputs: Ulk1 (activates), Caspase3/6/7 complexe (inhibits), mTor_C1 (inhibits)
- Mdm2: level 1 if (NFE2L2 or AKT1) and not ATM; otherwise 0
   inputs: ATM (inhibits), Akt (activates), Nrf2 (activates)
- Bcl2_BECN1_complexe: level 1 if not MAP3K and not MAPK8 and not DAPK1 and BECN1 and BCL2 and not BBC3; otherwise 0
   inputs: JNK (inhibits), BCL2 (activates), Puma (inhibits), Beclin1 (activates), DAPK (inhibits), ERK_cytosolique (inhibits)
- Beclin1: level 1 if not BCL2_BECN1_C and Ulk_C and AMBRA1 and TRAF6 and not BCL2L11 and not Caspase_3_6_7_C and not YWHAB; otherwise 0
   inputs: 14-3-3 (inhibits), BIM (inhibits), Ulk_Complexe (activates), AMBRA1 (activates), Bcl2_BECN1_complexe (inhibits), Caspase3/6/7 complexe (inhibits), TRAF6 (activates)
- Akt: level 1 if (PIK3CA and not PPP2R) or (MTOR_C2 and PIK3CA); otherwise 0
   inputs: MTOR_C2 (activates), PI3K_C1 (activates), PP2A (inhibits)
- PI3K_C1: level 1 if not PTEN and not IKBKB and (PDGFRA or IRS1 or EGFR or GAB or RAS); otherwise 0
   inputs: IRS1 (activates), RAS (activates), PDGFRA_and_B (activates), EGFR (activates), IKBKB (inhibits), PTEN (inhibits), GAB (activates)
- RagA_and_B: level 1 if not AA_Starvation or Autop_digestion; otherwise 0
   inputs: AA_Starvation (inhibits), Autop_digestion (activates)
- Atg14L: level 1 if BECN1; otherwise 0
   inputs: Beclin1 (activates)
- VPS34: level 1 if BECN1 and (ATG14 or UVRAG); otherwise 0
   inputs: UVRAG_Free (activates), Atg14L (activates), Beclin1 (activates)
- Rab7: level 1 if UVRAG and MON1A; otherwise 0
   inputs: UVRAG_Free (activates), Mon1_Ccz1_C (activates)
- UVRAG_Free: level 1 if PIK3C3; otherwise 0
   inputs: VPS34 (activates)
- PI3P: level 1 if PIK3C3; otherwise 0
   inputs: VPS34 (activates)
- LC3-II: level 1 if ATG3; otherwise 0
   inputs: Atg3 (activates)
- Atg3: level 1 if Atg16L_Atg5_Atg12; otherwise 0
   inputs: Atg16L_Atg5_Atg12 (activates)
- S6K: level 1 if MTOR; otherwise 0
   inputs: mTor_C1 (activates)
- IRS1: level 1 if not RPS6KB1 and Insuline; otherwise 0
   inputs: S6K (inhibits), Insuline (activates)
- PTEN: level 1 if ROCK and not NEDD4; otherwise 0
   inputs: ROCK (activates), NEDD4-1 (inhibits)
- Autophago_synthesis: level 1 if MAP1LC3A_II and WIPI_1; otherwise 0
   inputs: WIPI-1 (activates), LC3-II (activates)
- Autophagosome_maturation: level 1 if RAB7A and Atphgo_form; otherwise 0
   inputs: Rab7 (activates), Autophago_synthesis (activates)
- Rheb: level 1 if not TSC2; otherwise 0
   inputs: TSC2_C (inhibits)
- FKBP38: level 1 if not RHEB; otherwise 0
   inputs: Rheb (inhibits)
- PP2A: level 1 if FOXO; otherwise 0
   inputs: FOXO (activates)
- PDGFRA_and_B: level 1 if not MTOR; otherwise 0
   inputs: mTor_C1 (inhibits)
- eIF4E: level 1 if not EIF4EBP1; otherwise 0
   inputs: 4E-BP1 (inhibits)
- RhoA: level 1 if not PIK3CA; otherwise 0
   inputs: PI3K_C1 (inhibits)
- ROCK: level 1 if RHOA; otherwise 0
   inputs: RhoA (activates)
- NEDD4-1: level 1 if PIK3CA; otherwise 0
   inputs: PI3K_C1 (activates)
- 4E-BP1: level 1 if not MTOR; otherwise 0
   inputs: mTor_C1 (inhibits)
- TRAF6: level 1 if AMBRA1; otherwise 0
   inputs: AMBRA1 (activates)
- TFEB: level 1 if not MTOR and not MAP3K; otherwise 0
   inputs: mTor_C1 (inhibits), ERK_cytosolique (inhibits)
- cMyc: level 1 if not AMBRA1 and not GSK3A and MAP3K; otherwise 0
   inputs: AMBRA1 (inhibits), GSK-3 (inhibits), ERK_cytosolique (activates)
- Mon1_Ccz1_C: level 1 if PI3P; otherwise 0
   inputs: PI3P (activates)
- Atg16L_Atg5_Atg12: level 1 if PI3P; otherwise 0
   inputs: PI3P (activates)
- NFκB: level 1 if not NFKBIA; otherwise 0
   inputs: IκB (inhibits)
- IKBKB: level 1 if TRAF6 or TNF_R_or_DR; otherwise 0
   inputs: TNF_receptor and trail receptor (activates), TRAF6 (activates)
- IκB: level 1 if not IKBKB; otherwise 0
   inputs: IKBKB (inhibits)
- Autop_digestion: level 1 if Atphgo_mat; otherwise 0
   inputs: Autophagosome_maturation (activates)
- pRB: level 1 if p21; level 1 if p21 or CDKN2A; otherwise 0
   inputs: p21_CDKN1A_waf1 (activates), CDKN2A (activates)
- Cell_cycle: level 1 if not pRB; otherwise 0
   inputs: pRB (inhibits)
- Bax: level 1 if not BCL2 and (BID or BCL2L11 or BBC3); otherwise 0
   inputs: BIM (activates), BCL2 (inhibits), Puma (activates), BID (activates)
- Puma: level 1 if (mRNA_BBC3 and not Atphgo_mat) or (mRNA_BBC3 and SP1_sustained); level 1 if (not Atphgo_mat and mRNA_BBC3) or (Atphgo_mat and mRNA_BBC3 and SP1_sustained) or (Autophagy_sustained and SQSTM1); otherwise 0
   inputs: SP1_sustained (activates), Autophagy_sustained (activates), mRNA_BBC3 (activates), Autophagosome_maturation (inhibits), SQSTM1 (activates)
- Mitoch permeability: level 1 if BAX and not (PARK2 and Atphgo_mat); otherwise 0
   inputs: Bax (activates), Autophagosome_maturation (inhibits), PARKIN (inhibits)
- Cytochrome C: level 1 if MOMP; otherwise 0
   inputs: Mitoch permeability (activates)
- Caspase 9/APAF1 complexe: level 1 if Cyt_C; otherwise 0
   inputs: Cytochrome C (activates)
- Caspase3/6/7 complexe: level 1 if Caspase9_APAF1_C or CASP8; otherwise 0
   inputs: Caspase 9/APAF1 complexe (activates), Caspase 8 (activates)
- BIM: level 1 if (mRNA_BCL2L11 and not MAPK8 and not Atphgo_mat) or (mRNA_BCL2L11 and CHOP_sustained); otherwise 0
   inputs: JNK (inhibits), mRNA_BCL2L11 (activates), CHOP_sustained (activates), Autophagosome_maturation (inhibits)
- JNK: level 1 if PRKD1 or (Kinesin_1 and JIP) or IRE1; otherwise 0
   inputs: IRE1 (activates), PKD (activates), Kinesin_1 (activates), JIP (activates)
- 14-3-3: level 1 if AKT1; otherwise 0
   inputs: Akt (activates)
- PINK1: level 1 if MOMP; otherwise 0
   inputs: Mitoch permeability (activates)
- PARKIN: level 1 if PINK1; otherwise 0
   inputs: PINK1 (activates)
- Caspase 8: level 1 if TNF_R_or_DR and not FLIP; otherwise 0
   inputs: TNF_receptor and trail receptor (activates), FLIP (inhibits)
- DAPK: level 1 if MAP3K or Ca_cyto; otherwise 0
   inputs: Ca_cyto (activates), ERK_cytosolique (activates)
- ERK_cytosolique: level 1 if MAP2K1; otherwise 0
   inputs: MEK (activates)
- PKD: level 1 if DAPK1; otherwise 0
   inputs: DAPK (activates)
- MEK: level 1 if PRKA or RAF; otherwise 0
   inputs: AMPK (activates), RAF (activates)
- Lysosome production: level 1 if TFEB; otherwise 0
   inputs: TFEB (activates)
- BCL2: level 1 if not KEAP1 and not MAPK8 and mRNA_BCL2; otherwise 0
   inputs: Keap1 (inhibits), mRNA_BCL2 (activates), JNK (inhibits)
- H2O2: level 1 if Mito_overcharge or ROMO1; otherwise 0
   inputs: Mitochondrial_overcharge (activates), ROMO1 (activates)
- MTOR_C2: level 1 if TSC2; otherwise 0
   inputs: TSC2_C (activates)
- BID: level 1 if CASP8; otherwise 0
   inputs: cMyc (activates), Caspase 8 (activates)
- FLIP: level 1 if NFkappaB; otherwise 0
   inputs: NFκB (activates)
- RAS: level 1 if SOS; otherwise 0
   inputs: SOS (activates)
- RAF: level 1 if RAS; otherwise 0
   inputs: RAS (activates)
- SOS: level 1 if GRB2; otherwise 0
   inputs: GRB2 (activates)
- GRB2: level 1 if EGFR; otherwise 0
   inputs: EGFR (activates)
- GAB: level 1 if GRB2; otherwise 0
   inputs: GRB2 (activates)
- EGFR: level 1 if Growth_factor; otherwise 0
   inputs: Growth_factor (activates)
- JIP: level 1 if Tubulin; otherwise 0
   inputs: Tubulin (activates)
- Kinesin_1: level 1 if Tubulin; otherwise 0
   inputs: Tubulin (activates)
- Tubulin: level 1 if AA_Starvation; otherwise 0
   inputs: AA_Starvation (activates)
- WIPI-1: level 1 if PI3P; otherwise 0
   inputs: PI3P (activates)
- SP1: level 1 if mRNA_SP1; otherwise 0
   inputs: mRNA_SP1 (activates)
- mRNA_BBC3: level 1 if SP1 or CHOP_sustained; otherwise 0
   inputs: SP1 (activates), CHOP_sustained (activates)
- ER_stress: level 1 if O_stress or Glucose_starv or AA_Starvation; otherwise 0
   inputs: AA_Starvation (activates), O_stress (activates), Glucose_starvation (activates)
- Ca_cyto: level 1 if ER_stress; otherwise 0
   inputs: ER_stress (activates)
- CAMKKB: level 1 if Ca_cyto; otherwise 0
   inputs: Ca_cyto (activates)
- IRE1: level 1 if ER_stress; otherwise 0
   inputs: ER_stress (activates)
- IP3R: level 1 if ER_stress; otherwise 0
   inputs: ER_stress (activates)
- IP3R in phase with VDAC: level 1 if IP3R; otherwise 0
   inputs: IP3R (activates)
- Mitochondrial_overcharge: level 1 if IP3R_VDAC; otherwise 0
   inputs: IP3R in phase with VDAC (activates)
- mRNA_CHOP: level 1 if ATF4; otherwise 0
   inputs: ATF4 (activates)
- CHOP: level 1 if mRNA_CHOP; otherwise 0
   inputs: mRNA_CHOP (activates)
- mRNA_BCL2: level 1 if not CHOP; otherwise 0
   inputs: CHOP (inhibits)
- mRNA_BCL2L11: level 1 if CHOP or TP53_nuc; otherwise 0
   inputs: CHOP (activates), p53_nuclear (activates)
- CHOP_sustained: level 1 if CHOP; otherwise 0
   inputs: CHOP (activates)
- ROMO1: level 1 if mRNA_ROMO1; otherwise 0
   inputs: mRNA_ROMO1 (activates)
- mRNA_ROMO1: level 1 if not Growth_factor; otherwise 0
   inputs: Growth_factor (inhibits)
- mRNA_ATF4: level 1 if EIF2AK3; otherwise 0
   inputs: PERK (activates)
- ATF4: level 1 if mRNA_ATF4; otherwise 0
   inputs: mRNA_ATF4 (activates)
- mRNA_SP1: level 1 if H2O2; otherwise 0
   inputs: H2O2 (activates)
- SP1_sustained: level 1 if SP1; otherwise 0
   inputs: SP1 (activates)
- CDKN2A: level 1 if ATM; otherwise 0
   inputs: ATM (activates)
- p21_sustained: level 1 if p21; otherwise 0
   inputs: p21_CDKN1A_waf1 (activates)
- Senescence: level 1 if (pRB and p21_sustained) or (pRB and CDKN2A); otherwise 0
   inputs: pRB (activates), p21_sustained (activates), CDKN2A (activates)
- Autophagy: level 1 if Atphgo_form or Atphgo_mat; otherwise 0
   inputs: Autophago_synthesis (activates), Autophagosome_maturation (activates)
- SQSTM1: level 1 if not Autop_digestion; otherwise 0
   inputs: Autop_digestion (inhibits)
- Autophagy_sustained: level 1 if Autophagy; otherwise 0
   inputs: Autophagy (activates)